AGTPBP1 (ATP/GTP binding protein 1)
Signalling relations curated in SPIKE. Organism: Homo sapiens.

- Interacts with: PPFIA4 (IP) [PMID 16713569]; PPFIA1 (IP) [PMID 16713569]; CYCS (IP) [PMID 16713569]; DISC1 (Y2H) [PMID 17145710]; CBY1 (IP) [PMID 16713569]; NYNRIN (IP) [PMID 16713569]; ENO1 (IP) [PMID 16713569]